an anthocyanidin 3-O-beta-D-glucoside (cpd39211) in ModelSEED biochemistry

formula C21H18O10R2, charge 0; SMILES *c1cc(-c2[o+]c3cc(O)cc([O-])c3cc2O[C@@H]2O[C@H](CO)[C@@H](O)[C@H](O)[C@H]2O)cc(*)c1O

ChEBI 16307

Formed in:
- UDP-glucose + an anthocyanidin <=> UDP + H+ + an anthocyanidin 3-O-beta-D-glucoside (rxn49327)
Consumed in:
- Malonyl-CoA + an anthocyanidin 3-O-beta-D-glucoside <=> CoA + an anthocyanidin 3-O-(6-O-malonyl-beta-D-glucoside) (rxn49026)
- 4-Coumaroyl-CoA + an anthocyanidin 3-O-beta-D-glucoside <=> CoA + an anthocyanidin 3-O-[6-O-(4-hydroxycinnamoyl)-beta-D--glucoside] (rxn50387)
- UDP-glucose + an anthocyanidin 3-O-beta-D-glucoside <=> UDP + H+ + an anthocyanidin 3-O-sophoroside (rxn50389)
- UDP-glucose + an anthocyanidin 3-O-beta-D-glucoside <=> UDP + H+ + an anthocyanidin 3,5-di-O-beta-D-glucoside (rxn50390)
- UDP-xylose + an anthocyanidin 3-O-beta-D-glucoside <=> UDP + H+ + an anthocyanidin 3-O-beta-D-sambubioside (rxn50392)